Feist2007_EcMetabol_flux2 (BioModels MODEL3023641273): Lipopolysaccharide Biosynthesis  Recycling
Organism: Escherichia coli
68 reactions and 47 genes.

reaction | equation | compartment | EC | gene rule | PMID
AGMHE: ADP D glycero D manno heptose epimerase | ADP D glycero D manno heptose => ADP L glycero D manno heptose | cytosol | 5.1.3.20 | rfaD | -
ECAtpp: enterobacterial common antigen transferase flippase cytoplasm to periplasm | Undecaprenyl diphospho N acetylglucosamine N acetylmannosaminuronate N acetamido 4 6 dideoxy D galactose [cytosol] => Undecaprenyl diphospho N acetylglucosamine N acetylmannosaminuronate N acetamido 4 6 dideoxy D galactose [periplasm] | several | - | wzxE | -
ECAP1pp: enterobacterial common antigen polymerase periplasm | 2 Undecaprenyl diphospho N acetylglucosamine N acetylmannosaminuronate N acetamido 4 6 dideoxy D galactose => enterobacterial common antigen x2 undecaprenyl diphosphate + H + Undecaprenyl diphosphate | periplasm | - | wzyE and wzzE | -
ECAP2pp: enterobacterial common antigen polymerase periplasm | enterobacterial common antigen x2 undecaprenyl diphosphate + Undecaprenyl diphospho N acetylglucosamine N acetylmannosaminuronate N acetamido 4 6 dideoxy D galactose => enterobacterial common antigen x3 undecaprenyl diphosphate + H + Undecaprenyl diphosphate | periplasm | - | wzyE and wzzE | -
ECAP3pp: enterobacterial common antigen polymerase periplasm | enterobacterial common antigen x3 undecaprenyl diphosphate + Undecaprenyl diphospho N acetylglucosamine N acetylmannosaminuronate N acetamido 4 6 dideoxy D galactose => enterobacterial common antigen x4 undecaprenyl diphosphate + H + Undecaprenyl diphosphate | periplasm | - | wzyE and wzzE | -
ECA4OALpp: enterobacterial common antigen x4 O antigen ligase periplasm | core oligosaccharide lipid A + enterobacterial common antigen x4 undecaprenyl diphosphate => enterobacterial common antigen x4 core oligosaccharide lipid A + H + Undecaprenyl diphosphate | periplasm | - | waaL | -
ECA4COLIPAtex: enterobacterial common antigen x4 core oligosaccharide lipid A transport periplasm to extracellular | enterobacterial common antigen x4 core oligosaccharide lipid A [periplasm] => enterobacterial common antigen x4 core oligosaccharide lipid A [extra_organism] | several | - | - | -
KDOPS: 3 deoxy D manno octulosonic acid 8 phosphate synthase | D Arabinose 5 phosphate + H2O + Phosphoenolpyruvate => 3 Deoxy D manno octulosonate 8 phosphate + Phosphate | cytosol | 4.1.2.16 | kdsA | -
KDOPP: 3 deoxy manno octulosonate 8 phosphatase | H2O + 3 Deoxy D manno octulosonate 8 phosphate => 3 Deoxy D manno 2 octulosonate + Phosphate | cytosol | 3.1.3.45 | kdsC | -
KDOCT2: 3 deoxy manno octulosonate cytidylyltransferase | CTP + 3 Deoxy D manno 2 octulosonate => CMP 3 deoxy D manno octulosonate + Diphosphate | cytosol | 2.7.7.38 | kdsB | -
MOAT: 3 deoxy D manno octulosonic acid transferase | CMP 3 deoxy D manno octulosonate + 2 3 2 3 Tetrakis beta hydroxymyristoyl D glucosaminyl 1 6 beta D glucosamine 1 4 bisphosphate => CMP + H + KDO lipid IV A | cytosol | 2.4.99.12 | waaA | -
MOAT2: 3 deoxy D manno octulosonic acid transferase | CMP 3 deoxy D manno octulosonate + KDO lipid IV A => CMP + H + KDO 2 lipid IV A | cytosol | 2.4.99.13 | waaA | -
EDTXS1: Endotoxin Synthesis lauroyl transferase | Dodecanoyl ACP n C120ACP + KDO 2 lipid IV A => acyl carrier protein + KDO 2 lipid IV A with laurate | cytosol | 2.3.1.241 | lpxL | -
UAGAAT: UDP N acetylglucosamine acyltransferase | R 3 Hydroxytetradecanoyl acyl carrier protein + UDP N acetyl D glucosamine <=> acyl carrier protein + UDP 3 O 3 hydroxytetradecanoyl N acetylglucosamine | cytosol | 2.3.1.129 | acpP and lpxA | -
UHGADA: UDP 3 O acetylglucosamine deacetylase | H2O + UDP 3 O 3 hydroxytetradecanoyl N acetylglucosamine => Acetate + UDP 3 O 3 hydroxytetradecanoyl D glucosamine | cytosol | 3.5.1.108 | lpxC | -
U23GAAT: UDP 3 O 3 hydroxymyristoyl glucosamine acyltransferase | R 3 Hydroxytetradecanoyl acyl carrier protein + UDP 3 O 3 hydroxytetradecanoyl D glucosamine => acyl carrier protein + H + UDP 2 3 bis 3 hydroxytetradecanoyl glucosamine | cytosol | 2.3.1.191 | lpxD | -
LPADSS: Lipid A disaccaride synthase | 2 3 Bis 3 hydroxytetradecanoyl beta D glucosaminyl 1 phosphate + UDP 2 3 bis 3 hydroxytetradecanoyl glucosamine => H + Lipid A Disaccharide + UDP | cytosol | 2.4.1.182 | lpxB | -
TDSK: Tetraacyldisaccharide 4 kinase | ATP + Lipid A Disaccharide => ADP + H + 2 3 2 3 Tetrakis beta hydroxymyristoyl D glucosaminyl 1 6 beta D glucosamine 1 4 bisphosphate | cytosol | 2.7.1.130 | lpxK | -
USHD: UDP sugar hydrolase | H2O + UDP 2 3 bis 3 hydroxytetradecanoyl glucosamine => 2 H + 2 3 Bis 3 hydroxytetradecanoyl beta D glucosaminyl 1 phosphate + UMP | cytosol | 3.6.1.54 | lpxH | -
EDTXS2: Endotoxin Synthesis myristoyl transferase | KDO 2 lipid IV A with laurate + Myristoyl ACP n C140ACP => acyl carrier protein + KDO 2 lipid A | cytosol | 2.3.1.243 | lpxM | -
HEPT1: heptosyltransferase I LPS core synthesis | ADP L glycero D manno heptose + KDO 2 lipid A => ADP + H + heptosyl kdo2 lipidA | cytosol | 2.4 | waaC | -
HEPT2: heptosyltransferase II LPS core synthesis | ADP L glycero D manno heptose + heptosyl kdo2 lipidA => ADP + H + heptosyl heptosyl kdo2 lipidA | cytosol | 2 | waaF | -
HEPK1: LPS heptose kinase I LPS core synthesis | ATP + heptosyl heptosyl kdo2 lipidA => ADP + H + phospho heptosyl heptosyl kdo2 lipidA | cytosol | - | waaP | -
HEPT3: heptosyltransferase III LPS core synthesis | ADP L glycero D manno heptose + phospho heptosyl heptosyl kdo2 lipidA => ADP + H + heptosyl phospho heptosyl heptosyl kdo2 lipidA | cytosol | - | waaQ | -
HEPK2: LPS heptose kinase II LPS core synthesis | ATP + heptosyl phospho heptosyl heptosyl kdo2 lipidA => ADP + H + phospho heptosyl phospho heptosyl heptosyl kdo2 lipidA | cytosol | - | waaY | -
MOAT3C: 3 deoxy D manno octulosonic acid transferase III LPS core biosynthesis | CMP 3 deoxy D manno octulosonate + phospho heptosyl phospho heptosyl heptosyl kdo2 lipidA => CMP + H + kdo phospho heptosyl phospho heptosyl heptosyl kdo2 lipidA | cytosol | - | waaZ | -
RHAT1: rhamnosyltransferase I LPS core biosynthesis | dTDP L rhamnose + kdo phospho heptosyl phospho heptosyl heptosyl kdo2 lipidA => dTDP + H + inner core oligosaccharide lipid A E coli | cytosol | - | waaS | -
GLCTR1: glucosyltransferase I LPS core synthesis | inner core oligosaccharide lipid A E coli + UDPglucose => glucosyl inner core oligosaccharide lipid A + H + UDP | cytosol | - | waaG | -
GALT1: galactosyltransferase I LPS core synthesis | glucosyl inner core oligosaccharide lipid A + UDPglucose => galactosyl glucosyl inner core oligosaccharide lipid A + H + UDP | cytosol | - | waaB | -
GLCTR2: glucosyltransferase II LPS core synthesis | galactosyl glucosyl inner core oligosaccharide lipid A + UDPglucose => glucosyl galactosyl glucosyl inner core oligosaccharide lipid A + H + UDP | cytosol | - | waaO | -
GLCTR3: glucosyltransferase III LPS core synthesis | glucosyl galactosyl glucosyl inner core oligosaccharide lipid A + UDPglucose => glucosyl glucosyl galactosyl glucosyl inner core oligosaccharide lipid A + H + UDP | cytosol | - | waaJ | -
HEPT4: heptosyltransferase IV LPS core synthesis | ADP L glycero D manno heptose + glucosyl glucosyl galactosyl glucosyl inner core oligosaccharide lipid A => ADP + core oligosaccharide lipid A + H | cytosol | 2.4.1.56 | waaU | -
COLIPAabcpp: core oligosaccharide lipid A transport via ABC system periplasm | ATP [cytosol] + core oligosaccharide lipid A [cytosol] + H2O [cytosol] => ADP [cytosol] + H [cytosol] + Phosphate [cytosol] + core oligosaccharide lipid A [periplasm] | several | - | msbA | -
COLIPAtex: core oligosaccharide lipid A transport via vector periplasm to extracellular | core oligosaccharide lipid A [periplasm] => core oligosaccharide lipid A [extra_organism] | several | - | - | -
LIPAHT2ex: core oligosaccharide lipid Ahexadecanoate transferase n C160 extracellular membrane | core oligosaccharide lipid A + H + Hexadecanoate n C160 => H2O + hepta acylated core oligosaccharide lipid A E coli | extra_organism | - | pagP | -
LA4NTpp: 4 amino 4 deoxy L arabinotransferase LPS lipid A modification periplasmic face of membrane | core oligosaccharide lipid A + undecaprenyl phosphate 4 amino 4 deoxy L arabinose => 4 Amino 4 deoxy L arabinose modified core oligosaccharide lipid A + Undecaprenyl phosphate | periplasm | - | arnT | -
ACOLIPAtex: arabinose modified core oligosaccharide lipid A transport via vector periplasm to extracellular | 4 Amino 4 deoxy L arabinose modified core oligosaccharide lipid A [periplasm] => 4 Amino 4 deoxy L arabinose modified core oligosaccharide lipid A [extra_organism] | several | - | - | -
UDCPPtppi: undecaprenyl phosphate transport cytoplasm to periplasm | Undecaprenyl phosphate [periplasm] => Undecaprenyl phosphate [cytosol] | several | - | - | -
UPLA4FNT: undecaprenyl phosphate L Ara4FN transferase | Undecaprenyl phosphate + uridine 5 diphospho beta 4 deoxy 4 formamido L arabinose => undecaprenyl phosphate 4 amino 4 formyl L arabinose + UDP | cytosol | - | arnC | -
UPLA4FNF: undecaprenyl phosphate L Ara4FN formylase | H2O + undecaprenyl phosphate 4 amino 4 formyl L arabinose => Formate + undecaprenyl phosphate 4 amino 4 deoxy L arabinose | cytosol | - | - | -
ULA4Ntppi: transport cytoplasm to periplasm | undecaprenyl phosphate 4 amino 4 deoxy L arabinose [cytosol] => undecaprenyl phosphate 4 amino 4 deoxy L arabinose [periplasm] | several | - | - | -
O16A4Lpp: O16 anitgen x4 ligase periplasm | core oligosaccharide lipid A + O16 antigen x4 undecaprenyl diphosphate => H + O16 antigen x4 core oligosaccharide lipid A + Undecaprenyl diphosphate | periplasm | - | waaL | -
O16A4COLIPAtex: O16 antigen x4 core oligosaccharide lipid A transport periplasm to extracellular | O16 antigen x4 core oligosaccharide lipid A [periplasm] => O16 antigen x4 core oligosaccharide lipid A [extra_organism] | several | - | - | -
LIPAabcpp: lipid A transport via ABC system periplasm | ATP [cytosol] + H2O [cytosol] + KDO 2 lipid A [cytosol] => ADP [cytosol] + H [cytosol] + Phosphate [cytosol] + KDO 2 lipid A [periplasm] | several | - | msbA | -
LIPAtex: lipid A transport via vector periplasm to extracellular | KDO 2 lipid A [periplasm] => KDO 2 lipid A [extra_organism] | several | - | - | -
LIPAHTex: Lipid Ahexadecanoate transferase n C160 extracellular membrane | H + Hexadecanoate n C160 + KDO 2 lipid A => H2O + hepta acylated KDO 2 lipid A | extra_organism | - | pagP | -
PETNT161pp: phosphoethanolamine transferase c C161 | KDO 2 lipid A + phosphatidylethanolamine dihexadec 9enoyl n C161 => 1 2 Diacyl sn glycerol dihexadec 9 enoyl n C161 + phosphoethanolamine KDO 2 lipid A | periplasm | - | eptB | -
ENLIPAtex: phosphoethanolamine lipid A transport via vector periplasm to extracellular | phosphoethanolamine KDO 2 lipid A [periplasm] => phosphoethanolamine KDO 2 lipid A [extra_organism] | several | - | - | -
PETNT181pp: phosphoethanolamine transferase c C161 | KDO 2 lipid A + phosphatidylethanolamine dioctadec 11 enoyl n C181 => 1 2 Diacyl sn glycerol dioctadec 11 enoyl n C181 + phosphoethanolamine KDO 2 lipid A | periplasm | - | eptB | -
EDTXS3: Endotoxin Synthesis palmitoleoyl ACP | cis hexadec 9 enoyl acyl carrier protein n C161 + KDO 2 lipid IV A => acyl carrier protein + KDO 2 lipid IV A with palmitoleoyl | cytosol | - | lpxP | -
EDTXS4: Endotoxin Synthesis myristoyl transferase | KDO 2 lipid IV A with palmitoleoyl + Myristoyl ACP n C140ACP => acyl carrier protein + cold adapted KDO 2 lipid A | cytosol | - | lpxM | -
LIPACabcpp: lipid cold A transport via ABC system periplasm | ATP [cytosol] + H2O [cytosol] + cold adapted KDO 2 lipid A [cytosol] => ADP [cytosol] + H [cytosol] + Phosphate [cytosol] + cold adapted KDO 2 lipid A [periplasm] | several | - | msbA | -
CLIPAtex: cold lipid A transport via vector periplasm to extracellular | cold adapted KDO 2 lipid A [periplasm] => cold adapted KDO 2 lipid A [extra_organism] | several | - | - | -
O16AT: rhamanosyl N acetylglucosamyl undecaprenyl diphosphate O acetyltransferase LPS O16 antigen biosynthesis | Acetyl CoA + rhamanosyl N acetylglucosamyl undecaprenyl diphosphate => O acetyl rhamanosyl N acetylglucosamyl undecaprenyl diphosphate + CoA | cytosol | - | wbbJ | -
O16GLCT1: glucosyltransferase I LPS O16 antigen biosynthesis | O acetyl rhamanosyl N acetylglucosamyl undecaprenyl diphosphate + UDPglucose => glucosyl O acetyl rhamanosyl N acetylglucosamyl undecaprenyl diphosphate + H + UDP | cytosol | - | wbbK | -
O16GALFT: galactofuranosyltransferase LPS O16 antigen biosynthesis | glucosyl O acetyl rhamanosyl N acetylglucosamyl undecaprenyl diphosphate + UDP D galacto 1 4 furanose => galactofuranosyl glucosyl O acetyl rhamanosyl N acetylglucosamyl undecaprenyl diphosphate + H + UDP | cytosol | - | wbbI | -
O16GLCT2: glucosyltransferase II LPS O16 antigen biosynthesis | galactofuranosyl glucosyl O acetyl rhamanosyl N acetylglucosamyl undecaprenyl diphosphate + UDPglucose => H + O16 antigen undecaprenyl diphosphate + UDP | cytosol | - | - | -
O16AUNDtpp: O16 antigen flippase cytoplasm to periplasm | O16 antigen undecaprenyl diphosphate [cytosol] => O16 antigen undecaprenyl diphosphate [periplasm] | several | - | rfbX | -
O16AP1pp: O16 antigen polymerase periplasm | 2 O16 antigen undecaprenyl diphosphate => H + O16 antigen x2 undecaprenyl diphosphate + Undecaprenyl diphosphate | periplasm | - | wbbH and wzzB | -
O16AP2pp: O16 antigen polymerase periplasm | O16 antigen x2 undecaprenyl diphosphate + O16 antigen undecaprenyl diphosphate => H + O16 antigen x3 undecaprenyl diphosphate + Undecaprenyl diphosphate | periplasm | - | wbbH and wzzB | -
O16AP3pp: O16 antigen polymerase periplasm | O16 antigen x3 undecaprenyl diphosphate + O16 antigen undecaprenyl diphosphate => H + O16 antigen x4 undecaprenyl diphosphate + Undecaprenyl diphosphate | periplasm | - | wbbH and wzzB | -
S7PI: sedoheptulose 7 phosphate isomerase | Sedoheptulose 7 phosphate => D Glycero D manno heptose 7 phosphate | cytosol | 5.3.1.28 | gmhA | -
GMHEPK: D glycero D manno heptose 7 phosphate kinase | ATP + D Glycero D manno heptose 7 phosphate => ADP + D Glycero D manno heptose 1 7 bisphosphate + H | cytosol | - | hldE | -
GMHEPPA: D glycero D manno heptose 1 7 bisphosphate phosphatase | D Glycero D manno heptose 1 7 bisphosphate + H2O => D Glycero D manno heptose 1 phosphate + Phosphate | cytosol | - | gmhB | -
GMHEPAT: D glycero D manno hepose 1 phosphate adenyltransferase | ATP + D Glycero D manno heptose 1 phosphate + H => ADP D glycero D manno heptose + Diphosphate | cytosol | 2.7.7.70 | hldE | -
UDPGDC: UDP glucuronate C 4 decarboxylase | NAD+ + UDP D glucuronate => CO2 + Nicotinamide adenine dinucleotide reduced + UDP 4 keto pyranose | cytosol | 1.1.1.305 | arnA | -
UDPKAAT: UDP 4 ketopentoseUDP 4 amino 4 deoxy L arabinose aminotransferase | L Glutamate + UDP 4 keto pyranose <=> 2 Oxoglutarate + uridine 5 diphospho beta 4 deoxy 4 amino L arabinose | cytosol | 2.6.1.87 | arnB | -
ULA4NFT: UDP L Ara4N formyltransferase | 10 Formyltetrahydrofolate + uridine 5 diphospho beta 4 deoxy 4 amino L arabinose => H + 5 6 7 8 Tetrahydrofolate + uridine 5 diphospho beta 4 deoxy 4 formamido L arabinose | cytosol | 2.1.2.13 | arnA | -